decreased reward leads to decreased DNA methylation of tyrosine hydroxylase
Key event relationship 1615, AOP-Wiki
Upstream event: decreased reward
Downstream event: decreased DNA methylation of tyrosine hydroxylase

Part of:
- Epigenetic modification of PPARG leading to adipogenesis (AOP 72)